One subsystem of Ankrah2021 - Genome scale metabolic model of Drosophila gut microbe Lactobacillus plantarum (BioModels MODEL2002040006), a genome-scale metabolic model of Lactiplantibacillus plantarum: 8 reactions and 11 genes.

reaction | equation | compartment | EC | gene rule | PMID
GTP cyclohydrolase II | GTP + 3 H2O -> 2,5-Diamino-6-(ribosylamino)-4-(3H)-pyrimidinone 5-phosphate + Formate + 2 H+ + Diphosphate | cytoplasm | 3.5.4.25 | LpDm1_1965 | -
Diaminohydroxyphosphoribosylaminopyrimidine deaminase | 2,5-Diamino-6-(ribosylamino)-4-(3H)-pyrimidinone 5-phosphate + H2O + H+ -> 5-Amino-6-(5-phosphoribosylamino)uracil + Ammonium | cytoplasm | 3.5.4.26 | LpDm1_1967 | -
5-amino-6-(5-phosphoribosylamino)uracil reductase | 5-Amino-6-(5-phosphoribosylamino)uracil + H+ + NADPH -> 5-Amino-6-(5-phosphoribitylamino)uracil + NADP+ | cytoplasm | 1.1.1.193 | LpDm1_1967 | -
Pyrimidine phosphatase | 5-Amino-6-(5-phosphoribitylamino)uracil + H2O -> 4-(1-D-Ribitylamino)-5-aminouracil + Phosphate | cytoplasm | 3.1.3.- | LpDm1_2793 or LpDm1_0079 or LpDm1_2456 or LpDm1_0777 or LpDm1_1866 | -
Riboflavin synthase | 4-(1-D-Ribitylamino)-5-aminouracil + 3,4-dihydroxy-2-butanone 4-phosphate -> 6,7-Dimethyl-8-(1-D-ribityl)lumazine + 2 H2O + Phosphate | cytoplasm | 2.5.1.78 | LpDm1_1964 | -
Riboflavin synthase | 2 6,7-Dimethyl-8-(1-D-ribityl)lumazine -> 4-(1-D-Ribitylamino)-5-aminouracil + Riboflavin | cytoplasm | 2.5.1.9 | LpDm1_1966 | -
Riboflavin kinase | ATP + Riboflavin -> ADP + FMN + H+ | cytoplasm | 2.7.1.26 | LpDm1_0259 or LpDm1_1649 | -
3,4-Dihydroxy-2-butanone-4-phosphate synthase | D-Ribulose 5-phosphate -> 3,4-dihydroxy-2-butanone 4-phosphate + Formate + H+ | cytoplasm | 4.1.99.12 | LpDm1_1965 | -

Genes: LpDm1_1965, LpDm1_1967, LpDm1_2793, LpDm1_0079, LpDm1_2456, LpDm1_0777, LpDm1_1866, LpDm1_1964, LpDm1_1966, LpDm1_0259, LpDm1_1649

Subsystem: Vitamin B2 (riboflaavin) biosynthesis